Reaction: PMF [side 1] + Tryptophanyl-Leucyl-Valine [side 1] = PMF [side 2] + Tryptophanyl-Leucyl-Valine [side 2]
Mass and charge balanced. Transport between compartments.

The same reaction in each source database:
- BiGG: H+ [cytosol] + Tryptophanyl-Leucyl-Valine [cytosol] = H+ [extracellular] + Tryptophanyl-Leucyl-Valine [extracellular]

Names: Transport of TrpLeuVal, Extracellular

Source identifiers: BiGG TRPLEUVALt
MetaNetX MNXR163076
